Organism: Shewanella putrefaciens (strain CN-32 / ATCC BAA-453)

Member: Phosphate propanoyltransferase, gene pduL (Sputcn32_0203), UniProt A4Y1V6, EC 2.3.1.222
  propanoyl-CoA + phosphate = propanoyl phosphate + CoA [RHEA:28046]
  Cofactors: Zn(2+)
  Location: Bacterial microcompartment

Pathway: 1,2-propanediol degradation (polyol metabolism) in Shewanella putrefaciens (strain CN-32 / ATCC BAA-453).
